Relations of Homo sapiens N-acylethanolamine in HumanCyc, through Pathway Commons
These relations were computed from reaction records, so a cited paper may support only one of the underlying steps.

N-acylethanolamine is produced from N-acylphosphatidylethanolamine.